The Archaeal Virus-Associated Pyramid (A-VAP) Family (TC 1.J.1)

Transporter Classification Database family. Class 1: Channels/Pores; subclass 1.J: Virion Egress Pyramidal Apertures.

Some viruses of Archaea use an unusual egress mechanism that involves the formation of virus-associated pyramids (VAPs) on the host cell surface. At the end of the infection cycle, these structures open outward and create apertures through which mature virions escape from the cell. Quax et al. (2011) described the structure and composition of VAPs formed by the Sulfolobus islandicus rod-shaped virus 2 (SIRV2) in cells of its hyperthermophilic archaeal host. They found that the VAPs are stable and autonomous assemblies that can be isolated from membranes of infected cells and purified without affecting their structure. The purified VAPs are heterogeneous in size, reflecting the dynamics of VAP development in a population of infected cells; however, they have a uniform geometry, consisting of seven isosceles triangular faces forming a baseless pyramid. Biochemical and immunoelectron microscopy analyses revealed that the 10-kDa P98 protein encoded by the SIRV2 virus is the sole component of the VAPs. The VAPs were produced in Sulfolobus acidocaldarius and Escherichia coli by heterologous expression of the SIRV2-P98 gene. The results confirm that P98 is the only constituent of the VAPs and demonstrate that no other viral protein is involved in the assembly of pyramids. P98 was able to produce stable structures under conditions ranging from moderate to extremely high temperatures (80 °C) and from neutral to extremely acidic pH (pH 2), demonstrating another remarkable property of this exceptional viral protein.

A-VAPs belong to the PHA01757 superfamily of CDD. They are formed in archaeal viruses, SIRV1, SIRV2, Sulfolobus turreted icosahedral virus (STIV) and Stygiolobus rod-shaped virus (SRSV). The protein is also homologous to an internal segment/residues 47-144) of the phage tail length tape measure protein of Candidatus Nitrospira defluvii (length, 871aas; D8P844).

The reaction catalyzed by the SIRV2 P98 pyramids is:

virus particle (cytoplasm) _P98 pyrimidal structure → virus particle (external medium)